Organism: Enterobacter cloacae

Member: Triosephosphate isomerase, gene tpiA, UniProt Q9Z6B9, EC 5.3.1.1
  D-glyceraldehyde 3-phosphate = dihydroxyacetone phosphate [RHEA:18585]
  Location: Cytoplasm
  Evidence for the pathway: by sequence model

Pathway: gluconeogenesis (carbohydrate biosynthesis) in Enterobacter cloacae.
